Reaction: 3-Carboxymethyl-3-hydroxy-acyl-[acp] (MNXM1562554) + Acyl-carrier protein (MNXM740694) = a 3-oxoacyl-[acyl-carrier protein] (MNXM7099) + Acetyl-[acyl-carrier protein] (MNXM727673)
Not balanced or not checked.

The same reaction in each source database:
- KEGG: Acetyl-[acyl-carrier protein] + 3-Oxoacyl-[acyl-carrier protein] <=> 3-Carboxymethyl-3-hydroxy-acyl-[acp] + Acyl-carrier protein

Names: acetyl-[acp]:3-oxoacyl-[acp] C-acetyltransferase (thioester-hydrolysing, carboxymethyl-forming); 3-carboxymethyl-3-hydroxy-acyl-[ACP] synthase
EC numbers: 2.3.3.22 (3-carboxymethyl-3-hydroxy-acyl-[ACP] synthase)
Source identifiers: KEGG R13237
MetaNetX MNXR199247
